MNXR136599: rll_495

Reaction: 7 NADH + 7 acetyl-CoA + 7 FADH2 + diphosphate + AMP = myristic + 7 FAD + ATP + 7 CoA + 7 NAD(+)
Not balanced or not checked.
Compounds:
- NADH (MNXM10; chebi:57945), C21H27N7O14P2, charge -2, SMILES NC(=O)C1=CN([C@@H]2O[C@H](COP(=O)([O-])OP(=O)([O-])OC[C@H]3O[C@@H](N4C=NC5=C4N=CN=C5N)[C@H](O)[C@@H]3O)[C@@H](O)[C@H]2O)C=CC1
- acetyl-CoA (MNXM1104266; chebi:57288), C23H34N7O17P3S, charge -4, SMILES CC(=O)SCCNC(=O)CCNC(=O)[C@H](O)C(C)(C)COP(=O)([O-])OP(=O)([O-])OC[C@H]1O[C@@H](N2C=NC3=C2N=CN=C3N)[C@H](O)[C@@H]1OP(=O)([O-])[O-]
- FADH2 (MNXM1105762; chebi:58307), C27H33N9O15P2, charge -2, SMILES CC1=CC2=C(C=C1C)N(C[C@H](O)[C@H](O)[C@H](O)COP(=O)([O-])OP(=O)([O-])OC[C@H]1O[C@@H](N3C=NC4=C3N=CN=C4N)[C@H](O)[C@@H]1O)C1=C(N2)C(=O)NC(=O)N1
- diphosphate (MNXM11; chebi:33019), HO7P2, charge -3, SMILES [H]OP(=O)([O-])OP(=O)([O-])[O-]
- AMP (MNXM728294; chebi:456215), C10H12N5O7P, charge -2, SMILES NC1=NC=NC2=C1N=CN2[C@@H]1O[C@H](COP(=O)([O-])[O-])[C@@H](O)[C@H]1O
- myristic (MNXM12313; seedM:cpd16233)
- FAD (MNXM1364149; chebi:57692), C27H33N9O15P2, charge 0, SMILES CC1=CC2=C(C=C1C)N(C[C@H](O)[C@H](O)[C@H](O)COP(=O)(O)OP(=O)(O)OC[C@H]1O[C@@H](N3C=NC4=C3N=CN=C4N)[C@H](O)[C@@H]1O)C1=NC(=O)NC(=O)C1=N2
- ATP (MNXM3; chebi:30616), C10H12N5O13P3, charge -4, SMILES NC1=NC=NC2=C1N=CN2[C@@H]1O[C@H](COP(=O)([O-])OP(=O)([O-])OP(=O)([O-])[O-])[C@@H](O)[C@H]1O
- CoA (MNXM727276; chebi:57287), C21H32N7O16P3S, charge -4, SMILES CC(C)(COP(=O)([O-])OP(=O)([O-])OC[C@H]1O[C@@H](N2C=NC3=C2N=CN=C3N)[C@H](O)[C@@H]1OP(=O)([O-])[O-])[C@@H](O)C(=O)NCCC(=O)NCCS
- NAD(+) (MNXM8; chebi:57540), C21H26N7O14P2, charge -1, SMILES NC(=O)C1=CC=C[N+]([C@@H]2O[C@H](COP(=O)([O-])OP(=O)([O-])OC[C@H]3O[C@@H](N4C=NC5=C4N=CN=C5N)[C@H](O)[C@@H]3O)[C@@H](O)[C@H]2O)=C1

The same reaction in each source database:
- ModelSEED rxn11302 (rll_495): ATP + 7 NAD + 7 CoA + 7 FAD + myristic = 7 NADH + PPi + AMP + 7 Acetyl-CoA + 7 H+ + 7 FADH2
